EC 6.2.1.41: 3-[(3aS,4S,7aS)-7a-methyl-1,5-dioxo-octahydro-1H-inden-4-yl]propanoate-CoA ligase (BRENDA)
Reaction: ATP + 3-[(3aS,4S,7aS)-7a-methyl-1,5-dioxo-octahydro-1H-inden-4-yl]propanoate + CoA = AMP + diphosphate + 3-[(3aS,4S,7aS)-7a-methyl-1,5-dioxo-octahydro-1H-inden-4-yl]propanoyl-CoA
Class: Ligases > Forming carbon-sulfur bonds > Acid-thiol ligases
Synonyms: fadD3, HIP-CoA ligase
BRENDA pathways: androgen and estrogen metabolism
MetaCyc pathways: androstenedione degradation I (aerobic); androstenedione degradation II (anaerobic)

Protein:
- Mycobacterium tuberculosis [Casabon 2013]

Natural substrates and products:
- ATP + 3-[(3aS,4S,7aS)-7a-methyl-1,5-dioxo-octahydro-1H-inden-4-yl]propanoate + CoA -> AMP + diphosphate + 3-[(3aS,4S,7aS)-7a-methyl-1,5-dioxo-octahydro-1H-inden-4-yl]propanoyl-CoA; Mycobacterium tuberculosis [Casabon 2013]

Substrates and products:
- no activity with 3aalpha-H-4a(3'-propanoate)-5alpha-hydroxy-7alphabeta-methylhexahydro-1-indanone-D-lactone, 3-oxo-23,24-bisnorchol-4-en-22-oate, cholate, and 3beta-hydroxy-5-cholesten-26-oate; Mycobacterium tuberculosis [Casabon 2013]
- ATP + 3aalpha-H-4a(3'-propanoate)-5alpha-hydroxy-7alphabeta-methylhexahydro-1-indanone -> ?; Mycobacterium tuberculosis [Casabon 2013]

Inhibitors (-):
- neither 1beta(2'-propanoate)-3aalpha-H-4a(3''-propanoate)-7alphabeta-methylhexahydro-5-indanone nor 3aalpha-H-4aalpha(3'-propanoic acid)-5alpha-hydroxy-7alphabeta-methylhexahydro-1-indanone-D-lactone significantly inhibit enzyme activity; Mycobacterium tuberculosis [Casabon 2013]

KM:
- 0.0098 mM for 3-[(3aS,4S,7aS)-7a-methyl-1,5-dioxo-octahydro-1H-inden-4-yl]propanoate (at pH 7.3 and 22°C); Mycobacterium tuberculosis [Casabon 2013]
- 0.11 mM for CoA (at pH 7.3 and 22°C); Mycobacterium tuberculosis [Casabon 2013]
- 3 mM for 3aalpha-H-4a(3'-propanoate)-5alpha-hydroxy-7alphabeta-methylhexahydro-1-indanone (at pH 7.3 and 22°C); Mycobacterium tuberculosis [Casabon 2013]

kcat:
- 13 s-1 for 3aalpha-H-4a(3'-propanoate)-5alpha-hydroxy-7alphabeta-methylhexahydro-1-indanone (at pH 7.3 and 22°C); Mycobacterium tuberculosis [Casabon 2013]
- 7.1 s-1 for 3-[(3aS,4S,7aS)-7a-methyl-1,5-dioxo-octahydro-1H-inden-4-yl]propanoate (at pH 7.3 and 22°C); Mycobacterium tuberculosis [Casabon 2013]
- 7.5 s-1 for CoA (at pH 7.3 and 22°C); Mycobacterium tuberculosis [Casabon 2013]

kcat/KM:
- 4.4 mM-1 s-1 for 3aalpha-H-4a(3'-propanoate)-5alpha-hydroxy-7alphabeta-methylhexahydro-1-indanone (at pH 7.3 and 22°C); Mycobacterium tuberculosis [Casabon 2013]
- 66 mM-1 s-1 for CoA (at pH 7.3 and 22°C); Mycobacterium tuberculosis [Casabon 2013]
- 730 mM-1 s-1 for 3-[(3aS,4S,7aS)-7a-methyl-1,5-dioxo-octahydro-1H-inden-4-yl]propanoate (at pH 7.3 and 22°C); Mycobacterium tuberculosis [Casabon 2013]

Cloning:
- expressed in Escherichia coli Rosetta(DE3)pLysS cells; Mycobacterium tuberculosis [Casabon 2013]

Purification:
- Ni-Sepharose 6 column chromatography; Mycobacterium tuberculosis [Casabon 2013]

Names used:
- fadD3; Mycobacterium tuberculosis [Casabon 2013]
- HIP-CoA ligase; Mycobacterium tuberculosis [Casabon 2013]

References:
[Casabon 2013] Casabon, I.; Crowe, A.M.; Liu, J.; Eltis, L.D. FadD3 is an acyl-CoA synthetase that initiates catabolism of cholesterol rings C and D in actinobacteria (2013), Mol. Microbiol., 87, 269-283.